Regulon: Ada regulon
Species: Escherichia coli K-12 MG1655
Database: RegulonDB 14.5
Description: ada encodes a bifunctional methyltransferase and transcriptional regulator which is a key component of the adaptive response - the mechanism of adaption induced after exposure to small amounts of DNA alkylating agents. O6-methylguanine (O6--meG) and O4-methylthymine (O4-meT) are two of a number of nucleobase modifications that result from exposure of DNA to alkylating agents - both chemical [eg. N-methyl-N'-nitro-N-nitrosoguanidine (MNNG), N-methyl-N-nitrosourea (MNU), methane methanesulfonate (MMS)] and endogenous; O6-meG and O4-meT modifications constitute potentially mutagenic lesions due to their tendency to mispair with thymine and with guanine, respectively, inducing transition mutations (reviewed in . The Ada protein contains two major domains: an N-terminal domain (N-Ada), which demethylates Sp-diastereoisomers of DNA methylphosphotriesters by irreversible methyl transfer to its Cys-38 residue (initially thought to be Cys69) and converts Ada into a transcription regulator, and a C-terminal domain (C-Ada) which demethylates the mutagenic bases, O6-meG and O4-meT, by irreversible methyl transfer to Cys-321. Early characterization of Ada and the inducible response to DNA alkylation was done in E. coli B (see .
Encoded by: ada
Also called: Ada
Active forms: Ada
Regulator type: transcription factor
Targets: 4 genes (2 activated, 0 repressed, 2 both)
Site symmetry: inverted-repeat
Sequences: binding site in capitals, flanks in lower case

Regulated transcription units and genes:
- aidB (promoter aidBp2, sigma38): aidB, isovaleryl-CoA dehydrogenase and DNA-binding transcriptional repressor
    activator, site cgcattacatTGCTGGATAAGAATGTTTTAGCAAtctctttctg at -53.5 from the transcription start; strong evidence (a person inferred or reviewed a computer inference of sequence function based on similarity to a consensus sequence.; binding of purified proteins; gene expression analysis). PMID 7556074, 7713936, 8002588
- alkA (promoter alkAp2, sigma38): alkA, DNA-3-methyladenine glycosylase 2
    activator, site ccgtcgcgacAACCGGAATATGAAAGCAAAGCGCagcgtctgaa at -41.5 from the transcription start; confirmed evidence (binding of purified proteins; a person inferred or reviewed a computer inference of sequence function based on similarity to a consensus sequence.; site mutation; gene expression analysis). PMID 10049384, 10542189, 1494347, 2648001, 3009022, 7868601, 7937881, 9188491
- ada-alkB (promoter adap2, sigma38): ada, DNA-binding transcriptional dual regulator / DNA repair protein Ada; alkB, DNA oxidative demethylase
    repressor, site aaaaattaaaGCGCAAGATTGTTGGTTTTTGCGTgatggtgacc at -38.5 from the transcription start; confirmed evidence (binding of purified proteins; a person inferred or reviewed a computer inference of sequence function based on similarity to a consensus sequence.; site mutation; gene expression analysis). PMID 2648001, 3139888, 7868601, 7937881, 3009022
    activator, site aaagcttcctTGTCAGCGAAAAAAATTAAAGCGCaagattgttg at -58.5 from the transcription start; confirmed evidence (binding of purified proteins; site mutation; a person inferred or reviewed a computer inference of sequence function based on similarity to a consensus sequence.; gene expression analysis). PMID 2648001, 3009022, 3139888, 7556074, 7713936, 7868601, 7937881, 8468304, 8676855
- alkA (promoter alkAp, sigma70): alkA, DNA-3-methyladenine glycosylase 2
    activator, site ccgtcgcgacAACCGGAATATGAAAGCAAAGCGCagcgtctgaa at -41.5 from the transcription start; confirmed evidence (binding of purified proteins; a person inferred or reviewed a computer inference of sequence function based on similarity to a consensus sequence.; site mutation; gene expression analysis). PMID 10049384, 10542189, 1494347, 2648001, 3009022, 7868601, 7937881, 9188491
- aidB (promoter aidBp1, sigma70): aidB, isovaleryl-CoA dehydrogenase and DNA-binding transcriptional repressor
    activator, site cgcattacatTGCTGGATAAGAATGTTTTAGCAAtctctttctg at -53.5 from the transcription start; strong evidence (a person inferred or reviewed a computer inference of sequence function based on similarity to a consensus sequence.; binding of purified proteins; gene expression analysis). PMID 7556074, 7713936, 8002588
- ada-alkB (promoter adap, sigma70): ada, DNA-binding transcriptional dual regulator / DNA repair protein Ada; alkB, DNA oxidative demethylase
    activator, site aaagcttcctTGTCAGCGAAAAAAATTAAAGCGCaagattgttg at -58.5 from the transcription start; confirmed evidence (binding of purified proteins; site mutation; a person inferred or reviewed a computer inference of sequence function based on similarity to a consensus sequence.; gene expression analysis). PMID 2648001, 3009022, 3139888, 7556074, 7713936, 7868601, 7937881, 8468304, 8676855
    repressor, site aaaaattaaaGCGCAAGATTGTTGGTTTTTGCGTgatggtgacc at -38.5 from the transcription start; confirmed evidence (binding of purified proteins; a person inferred or reviewed a computer inference of sequence function based on similarity to a consensus sequence.; site mutation; gene expression analysis). PMID 2648001, 3139888, 7868601, 7937881, 3009022
